Organism: Enterobacter lignolyticus (strain SCF1)

Sub-pathway: 5-phospho-alpha-D-ribose 1-diphosphate from D-ribose 5-phosphate (route II)
Step 3 of 3: Ribose 1,5-bisphosphate phosphokinase PhnN, gene phnN (Entcl_4075), UniProt E3G1M3, EC 2.7.4.23
  alpha-D-ribose 1,5-bisphosphate + ATP = 5-phospho-alpha-D-ribose 1-diphosphate + ADP [RHEA:20109]
  Evidence for the pathway: by sequence model

Pathway: 5-phospho-alpha-D-ribose 1-diphosphate biosynthesis (metabolic intermediate biosynthesis) in Enterobacter lignolyticus (strain SCF1).
